HOMEOBOX_TRANSCRIPTION_FACTOR_FAMILY
Arabidopsis thaliana, PlantGSEA

Homeobox Transcription Factor Family

Collection: other

Genes (88):
- ANL2 (Homeobox-leucine zipper family protein / lipid-binding START domain-containing protein)
- AT1G27050 (homeobox leucine zipper protein)
- AT4G03250 (Homeodomain-like superfamily protein)
- AT5G46010 (Homeodomain-like superfamily protein)
- ATH1 (homeobox protein ATH1)
- ATHB-15 (Homeobox-leucine zipper family protein / lipid-binding START domain-containing protein)
- ATHB13 (Homeobox-leucine zipper protein family)
- AtHB23 (homeobox protein 23)
- ATML1 (Homeobox-leucine zipper family protein / lipid-binding START domain-containing protein)
- BEL1 (POX (plant homeobox) family protein)
- BEL10 (BEL1-like homeodomain 10)
- BLH1 (BEL1-like homeodomain 1)
- BLH11 (BEL1-like homeodomain 11)
- BLH2 (BEL1-like homeodomain 2)
- BLH3 (BEL1-like homeodomain 3)
- BLH4 (BEL1-like homeodomain 4)
- BLH5 (BEL1-like homeodomain 5)
- BLH6 (BEL1-like homeodomain 6)
- BLH7 (BEL1-like homeodomain 7)
- BLH8 (BEL1-like homeodomain 8)
- FWA (FLOWERING WAGENINGEN)
- GL2 (HD-ZIP IV family of homeobox-leucine zipper protein with lipid-binding START domain-containing protein)
- HAT1 (Homeobox-leucine zipper protein 4 (HB-4) / HD-ZIP protein)
- HAT14 (homeobox leucine zipper protein)
- HAT2 (Homeobox-leucine zipper protein 4 (HB-4) / HD-ZIP protein)
- HAT22 (Homeobox-leucine zipper protein family)
- HAT3 (homeobox-leucine zipper protein 3)
- HAT3.1 (Homeodomain-like protein with RING/FYVE/PHD-type zinc finger domain-containing protein)
- HAT9 (Homeobox-leucine zipper protein family)
- HB-1
- HB-12 (homeobox 12)
- HB-2 (homeobox protein 2)
- HB-3
- HB-7
- HB-8 (homeobox-leucine zipper protein ATHB-8)
- HB16 (homeobox protein 16)
- HB17 (homeobox-leucine zipper protein 17)
- HB18 (homeobox-leucine zipper protein 18)
- HB20 (homeobox protein 20)
- HB21 (homeobox protein 21)
- HB22 (homeobox protein 22)
- HB4 (homeobox-leucine zipper protein 4)
- HB40 (homeobox protein 40)
- HB5 (homeobox protein 5)
- HB51 (homeobox 51)
- HB52 (homeobox protein 52)
- HB53 (homeobox 53)
- HB6 (homeobox protein 6)
- HDG1 (homeodomain GLABROUS 1)
- HDG10 (homeodomain GLABROUS 10)
- HDG11 (homeodomain GLABROUS 11)
- HDG12 (homeodomain GLABROUS 12)
- HDG2 (homeodomain GLABROUS 2)
- HDG3 (homeodomain GLABROUS 3)
- HDG4 (homeodomain GLABROUS 4)
- HDG7 (homeodomain GLABROUS 7)
- HDG8 (homeodomain GLABROUS 8)
- HDG9 (homeodomain GLABROUS 9)
- KNAT1 (homeobox knotted-like protein)
- KNAT2 (homeobox knotted-like protein)
- KNAT3 (homeobox protein knotted-1-like 3)
- KNAT4 (homeobox protein knotted-1-like 4)
- KNAT5 (homeobox protein knotted-1-like 5)
- KNAT6 (homeobox protein knotted-1-like 6)
- KNAT7 (homeobox knotted-like protein)
- LD (Homeodomain-like superfamily protein)
- PDF2 (protodermal factor 2)
- PFS2 (Homeodomain-like superfamily protein)
- PHB (Homeobox-leucine zipper family protein / lipid-binding START domain-containing protein)
- PHV (Homeobox-leucine zipper family protein / lipid-binding START domain-containing protein)
- PRHA (pathogenesis related homeodomain protein A)
- PRS (Homeodomain-like superfamily protein)
- REV (Homeobox-leucine zipper family protein / lipid-binding START domain-containing protein)
- RLT2 (Homeodomain-like transcriptional regulator)
- RPL (POX (plant homeobox) family protein)
- STM (KNOX/ELK homeobox transcription factor)
- WOX1 (WUSCHEL related homeobox 1)
- WOX10 (WUSCHEL related homeobox 10)
- WOX11 (WUSCHEL related homeobox 11)
- WOX12 (WUSCHEL related homeobox 12)
- WOX13 (WUSCHEL related homeobox 13)
- WOX14 (WUSCHEL related homeobox 14)
- WOX2 (WUSCHEL related homeobox 2)
- WOX4 (WUSCHEL related homeobox 4)
- WOX5 (WUSCHEL related homeobox 5)
- WOX7 (WUSCHEL related homeobox 7)
- WOX8 (WUSCHEL related homeobox 8)
- WUS (Homeodomain-like superfamily protein)
